# phenylalanine aminomutase (L-beta-phenylalanine-forming)
EC 5.4.3.10
Class: Isomerases > Intramolecular transferases > Transferring amino groups
Systematic name: L-phenylalanine 2,3-aminomutase [(R)-3-amino-3-phenylpropanoate-forming]

## Reaction
  L-phenylalanine = L-beta-phenylalanine

## Reactions in KEGG
  L-Phenylalanine <=> L-beta-Phenylalanine (R10286)

## Substrates
  L-phenylalanine

## Products
  L-beta-phenylalanine

## Pathways
  Diterpenoid biosynthesis (map00904)
  Biosynthesis of secondary metabolites (map01110)

## Comment
  The enzyme contains the cofactor 3,5-dihydro-5-methylidene-4H-imidazol-4-one (MIO). This unique cofactor is formed autocatalytically by cyclization and dehydration of the three amino-acid residues alanine, serine and glycine. cf. EC 5.4.3.11, phenylalanine aminomutase (D-beta-phenylalanine-forming).

## Orthologs
  phenylalanine aminomutase (L-beta-phenylalanine forming) (PAM, K20709)

## History
  EC 5.4.3.10 created 2013

## References
  Feng L et al. Mechanistic, mutational, and structural evaluation of a Taxus phenylalanine aminomutase. Biochemistry 50:2919-30 (2011) PMID:21361343
